RHEA:37431: 12,18-didecarboxysiroheme + 2 AH2 + 2 S-adenosyl-L-methionine = Fe-coproporphyrin III + 2 5'-deoxyadenosine + 2 L-methionine + 2 acetate + 2 A + 2 H(+)

Left side:
- 12,18-didecarboxysiroheme [12,18-didecarboxysiroheme(6−)]: CHEBI:140497; formula C40H38FeN4O12, charge -6; SMILES CC1=C(CCC(=O)[O-])C2=Cc3c(CCC(=O)[O-])c(C)c4n3[Fe-2]35N6C(=CC1=[N+]23)[C@@H](CCC(=O)[O-])[C@](C)(CC(=O)[O-])C6=CC1=[N+]5C(=C4)[C@@](C)(CC(=O)[O-])[C@@H]1CCC(=O)[O-]
- 2 x AH2 [hydrogen donor]: CHEBI:17499; formula H2R, charge 0; SMILES [H]*[H]
- 2 x S-adenosyl-L-methionine [S-adenosyl-L-methionine zwitterion]: CHEBI:59789; formula C15H23N6O5S, charge 1; SMILES C[S+](CC[C@H]([NH3+])C(=O)[O-])C[C@H]1O[C@@H](n2cnc3c(N)ncnc32)[C@H](O)[C@@H]1O
Right side:
- Fe-coproporphyrin III [Fe-coproporphyrin III(4−)]: CHEBI:68438; formula C36H32FeN4O8, charge -4; SMILES CC1=C(CCC(=O)[O-])C2=[N+]3C1=Cc1c(CCC(=O)[O-])c(C)c4n1[Fe-2]31n3c(c(C)c(CCC(=O)[O-])c3=CC3=[N+]1C(=C4)C(C)=C3CCC(=O)[O-])=C2
- 2 x 5'-deoxyadenosine: CHEBI:17319; formula C10H13N5O3, charge 0; SMILES C[C@H]1O[C@@H](n2cnc3c(N)ncnc32)[C@H](O)[C@@H]1O
- 2 x L-methionine [L-methionine zwitterion]: CHEBI:57844; formula C5H11NO2S, charge 0; SMILES CSCC[C@H]([NH3+])C(=O)[O-]
- 2 x acetate: CHEBI:30089; formula C2H3O2, charge -1; SMILES CC(=O)[O-]
- 2 x A [hydrogen acceptor]: CHEBI:13193; formula R, charge 0; SMILES *
- 2 x H(+) [hydron]: CHEBI:15378; formula H, charge 1; SMILES [H+]
Reaction SMILES (left to right): CC1=C(CCC(=O)[O-])C2=CC3=C(CCC(=O)[O-])C(C)=C4/C=C5\[N+]6=C(/C=C7\N8/C(=C\C1=[N+]2[Fe-2]86N34)[C@@H](CCC(=O)[O-])[C@]7(C)CC(=O)[O-])[C@@H](CCC(=O)[O-])[C@]5(C)CC(=O)[O-].[H]*[H].[H]*[H].C[S+](CC[C@H]([NH3+])C(=O)[O-])C[C@H]1O[C@@H](N2C=NC3=C2N=CN=C3N)[C@H](O)[C@@H]1O.C[S+](CC[C@H]([NH3+])C(=O)[O-])C[C@H]1O[C@@H](N2C=NC3=C2N=CN=C3N)[C@H](O)[C@@H]1O>>CC1=C2/C=C3/C(C)=C(CCC(=O)[O-])C4=[N+]3[Fe-2]35N2C(=C1CCC(=O)[O-])/C=C1/C(C)=C(CCC(=O)[O-])C(=[N+]13)/C=C1/C(C)=C(CCC(=O)[O-])C(=C4)N15.C[C@H]1O[C@@H](N2C=NC3=C(N)N=CN=C32)[C@H](O)[C@@H]1O.C[C@H]1O[C@@H](N2C=NC3=C(N)N=CN=C32)[C@H](O)[C@@H]1O.CSCC[C@H]([NH3+])C(=O)[O-].CSCC[C@H]([NH3+])C(=O)[O-].CC(=O)[O-].CC(=O)[O-].*.*.[H+].[H+]
Status: approved, chemically balanced.
Cross-references: MetaCyc RXN-15809

Enzymes curated in Swiss-Prot (1 proteins, 1 organisms):
- Methanosarcina barkeri (strain Fusaro / DSM 804): ahbC, Fe-coproporphyrin III synthase (Q46BK8; experimental; PMID:21969545, PMID:24669201)

Literature: PMID:24669201, PMID:21969545
